ModelSEED model template for microbial. Each reaction is followed by the functional roles that bring it into a model.

H2O2 + Ethanol => 2 H2O + Acetaldehyde (rxn26776; conditional)
  requires: Catalase (EC 1.11.1.6)
H2O + Nicotine => Formaldehyde + 2 H+ + Nornicotine (rxn26778; gapfilling)
NADPH + O2 + H+ + 4,4-dimethyl-14alpha-hydroxymethyl-5alpha-cholesta-8-en-3beta-ol => 2 H2O + NADP + 4,4-dimethyl-14alpha-formyl-5alpha-cholesta-8-en-3beta-ol (rxn26784; gapfilling)
NADPH + O2 + 4,4-dimethyl-14alpha-formyl-5alpha-cholesta-8-en-3beta-ol => H2O + NADP + Formate + 4,4-dimethyl-5-alpha-cholesta-8,14-dien-3-beta-ol (rxn26786; gapfilling)
NADPH + H+ + 4,4-dimethyl-5-alpha-cholesta-8,14-dien-3-beta-ol <=> NADP + 4,4-Dimethyl-5alpha-cholesta-8-en-3beta-ol (rxn26788; gapfilling)
2 H+ + 4-(3-pyridyl)-3-butenoate <=> 4-(3-pyridyl)-butanoate (rxn26792; gapfilling)
4-(3-pyridyl)-butanoate <=> 2-(3-pyridyl)acetic acid (rxn26793; gapfilling)
O2 + Nicotine + Reduced-Flavoproteins <=> H2O + H+ + 2'-hydroxynicotine + Oxidized-Flavoproteins (rxn26794; gapfilling)
O2 + H+ + 4,4-Dimethyl-5alpha-cholesta-8-en-3beta-ol + NADH-P-OR-NOP <=> H2O + 4alpha-hydroxymethyl-4beta-methyl-5alpha-cholesta-8-en-3beta-ol + NAD-P-OR-NOP (rxn26797; gapfilling)
O2 + H+ + 4alpha-hydroxymethyl-4beta-methyl-5alpha-cholesta-8-en-3beta-ol + NADH-P-OR-NOP <=> 2 H2O + 4alpha-formyl-4beta-methyl-5alpha-cholesta-8-en-3beta-ol + NAD-P-OR-NOP (rxn26806; gapfilling)
O2 + 4alpha-formyl-4beta-methyl-5alpha-cholesta-8-en-3beta-ol + NADH-P-OR-NOP <=> H2O + 4alpha-carboxy-4beta-methyl-5alpha-cholesta-8-en-3beta-ol + NAD-P-OR-NOP (rxn26827; gapfilling)
4alpha-carboxy-4beta-methyl-5alpha-cholesta-8-en-3beta-ol + NAD-P-OR-NOP <=> CO2 + 4alpha-methyl-5alpha-cholesta-8-en-3-one + NADH-P-OR-NOP (rxn26837; gapfilling)
O2 + Bupropion + Reduced-Flavoproteins <=> H2O + H+ + hydroxybupropion + Oxidized-Flavoproteins (rxn26840; gapfilling)
Bupropion => 3-chlorobenzoate (rxn26844; gapfilling)
NADPH + H+ + 4alpha-methyl-5alpha-cholesta-8-en-3-one <=> NADP + 4alpha-methyl-cholesta-8-enol (rxn26846; gapfilling)
NADPH + O2 + H+ + Ethanol => 2 H2O + NADP + Acetaldehyde (rxn26848; gapfilling)
O2 + H+ + 4alpha-methyl-cholesta-8-enol + NADH-P-OR-NOP <=> H2O + 4alpha-hydroxymethyl-5alpha-cholesta-8-en-3beta-ol + NAD-P-OR-NOP (rxn26850; gapfilling)
O2 + H+ + 4alpha-hydroxymethyl-5alpha-cholesta-8-en-3beta-ol + NADH-P-OR-NOP <=> 2 H2O + 4alpha-formyl-5alpha-cholesta-8-en-3beta-ol + NAD-P-OR-NOP (rxn26859; gapfilling)
O2 + 4alpha-formyl-5alpha-cholesta-8-en-3beta-ol + NADH-P-OR-NOP <=> H2O + 4alpha-carboxy-5alpha-cholesta-8-en-3beta-ol + NAD-P-OR-NOP (rxn26868; gapfilling)
4alpha-carboxy-5alpha-cholesta-8-en-3beta-ol + NAD-P-OR-NOP <=> CO2 + 5alpha-cholesta-8-en-3-one + NADH-P-OR-NOP (rxn26877; gapfilling)
NADPH + H+ + 5alpha-cholesta-8-en-3-one <=> NADP + Zymostenol (rxn26880; gapfilling)
O2 + H+ + 5alpha-Cholesta-7,24-dien-3beta-ol + NADH-P-OR-NOP <=> 2 H2O + 7-Dehydrodesmosterol + NAD-P-OR-NOP (rxn26882; gapfilling)
NADP + Desmosterol <=> NADPH + H+ + 7-Dehydrodesmosterol (rxn26888; gapfilling)
NADPH + O2 + H+ + 4,4-dimethyl-14alpha-hydroxymethyl-5alpha-cholesta-8,24-dien-3beta-ol => 2 H2O + NADP + 4,4-dimethyl-14alpha-formyl-5alpha-cholesta-8,24-dien-3beta-ol (rxn26894; gapfilling)
NADPH + O2 + 4,4-dimethyl-14alpha-formyl-5alpha-cholesta-8,24-dien-3beta-ol => H2O + NADP + Formate + 4,4-Dimethyl-5alpha-cholesta-8,14,24-trien-3beta-ol (rxn26896; gapfilling)
O2 + H+ + 4alpha-hydroxymethyl-4beta-methyl-5alpha-cholesta-8,24-dien-3beta-ol + NADH-P-OR-NOP <=> 2 H2O + 4alpha-formyl-4beta-methyl-5alpha-cholesta-8,24-dien-3beta-ol + NAD-P-OR-NOP (rxn26908; gapfilling)
NADPH + O2 + H+ + 4alpha-hydroxymethyl-4beta-methyl-5alpha-cholesta-8,24-dien-3beta-ol => 2 H2O + NADP + 4alpha-formyl-4beta-methyl-5alpha-cholesta-8,24-dien-3beta-ol (rxn26909; gapfilling)
O2 + 4alpha-formyl-4beta-methyl-5alpha-cholesta-8,24-dien-3beta-ol + NADH-P-OR-NOP <=> H2O + 4alpha-Methylzymosterol-4-carboxylate + NAD-P-OR-NOP (rxn26917; gapfilling)
NADPH + O2 + 4alpha-formyl-4beta-methyl-5alpha-cholesta-8,24-dien-3beta-ol => H2O + NADP + 4alpha-Methylzymosterol-4-carboxylate (rxn26918; gapfilling)
4alpha-Methylzymosterol-4-carboxylate + NAD-P-OR-NOP <=> CO2 + 3-Keto-4-methylzymosterol + NADH-P-OR-NOP (rxn26926; gapfilling)
NAD + 4alpha-Methylzymosterol-4-carboxylate => NADH + CO2 + 3-Keto-4-methylzymosterol (rxn26927; gapfilling)
O2 + H+ + 4-methylzymosterol + NADH-P-OR-NOP <=> H2O + 4alpha-hydroxymethyl-5alpha-cholesta-8,24-dien-3beta-ol + NAD-P-OR-NOP (rxn26932; gapfilling)
NADPH + O2 + H+ + 4-methylzymosterol => H2O + NADP + 4alpha-hydroxymethyl-5alpha-cholesta-8,24-dien-3beta-ol (rxn26933; gapfilling)
O2 + H+ + 4alpha-hydroxymethyl-5alpha-cholesta-8,24-dien-3beta-ol + NADH-P-OR-NOP <=> 2 H2O + 4alpha-formyl-5alpha-cholesta-8,24-dien-3beta-ol + NAD-P-OR-NOP (rxn26941; gapfilling)
NADPH + O2 + H+ + 4alpha-hydroxymethyl-5alpha-cholesta-8,24-dien-3beta-ol => 2 H2O + NADP + 4alpha-formyl-5alpha-cholesta-8,24-dien-3beta-ol (rxn26942; gapfilling)
O2 + 4alpha-formyl-5alpha-cholesta-8,24-dien-3beta-ol + NADH-P-OR-NOP <=> H2O + 4alpha-carboxy-5alpha-cholesta-8,24-dien-3beta-ol + NAD-P-OR-NOP (rxn26950; gapfilling)
NADPH + O2 + 4alpha-formyl-5alpha-cholesta-8,24-dien-3beta-ol => H2O + NADP + 4alpha-carboxy-5alpha-cholesta-8,24-dien-3beta-ol (rxn26951; gapfilling)
4alpha-carboxy-5alpha-cholesta-8,24-dien-3beta-ol + NAD-P-OR-NOP <=> CO2 + 5alpha-cholesta-8,24-dien-3-one + NADH-P-OR-NOP (rxn26959; gapfilling)
NADP + 4alpha-carboxy-5alpha-cholesta-8,24-dien-3beta-ol => NADPH + CO2 + 5alpha-cholesta-8,24-dien-3-one (rxn26960; gapfilling)
NAD + 4alpha-carboxy-5alpha-cholesta-8,24-dien-3beta-ol => NADH + CO2 + 5alpha-cholesta-8,24-dien-3-one (rxn26961; gapfilling)
NADPH + H+ + 5alpha-cholesta-8,24-dien-3-one <=> NADP + Zymosterol (rxn26965; gapfilling)
NADPH + O2 + H+ + 20alpha,22beta-Dihydroxycholesterol => 2 H2O + NADP + Pregnenolone + Isohexanal (rxn26970; gapfilling)
NADPH + O2 + H+ + Pregnenolone => H2O + NADP + 17alpha-Hydroxypregnenolone (rxn26971; gapfilling)
2 NADPH + O2 + 2 H+ + 17alpha-Hydroxypregnenolone => 2 H2O + 2 NADP + Acetaldehyde + DHA (rxn26972; gapfilling)
O2 + Androstenedione + Reduced-Flavoproteins <=> H2O + H+ + 19-Hydroxyandrostenedione + Oxidized-Flavoproteins (rxn26974; gapfilling)
O2 + 19-Hydroxyandrostenedione + Reduced-Flavoproteins <=> 2 H2O + H+ + 19-Oxoandrostendione + Oxidized-Flavoproteins (rxn26975; gapfilling)
O2 + 19-Oxoandrostendione + Reduced-Flavoproteins <=> H2O + Formate + 2 H+ + Estrone + Oxidized-Flavoproteins (rxn26976; gapfilling)
NAD + 17alpha-Hydroxypregnenolone <=> NADH + H+ + pregn-5-ene-3,20-dione-17-ol (rxn26980; gapfilling)
pregn-5-ene-3,20-dione-17-ol <=> 17alpha-Hydroxyprogesterone (rxn26981; gapfilling)
NAD + Pregnenolone <=> NADH + H+ + pregn-5-ene-3,20-dione (rxn26982; gapfilling)
pregn-5-ene-3,20-dione <=> Progesterone (rxn26983; gapfilling)
NADPH + O2 + H+ + Progesterone => H2O + NADP + 17alpha-Hydroxyprogesterone (rxn26984; gapfilling)
NADPH + O2 + H+ + 17alpha-Hydroxyprogesterone => H2O + NADP + Cortodoxone (rxn26985; gapfilling)
NADPH + O2 + H+ + Cortodoxone => H2O + NADP + Cortisol (rxn26986; gapfilling)
NADPH + O2 + H+ + Progesterone => H2O + NADP + DOC (rxn26987; gapfilling)
NADPH + O2 + H+ + DOC => H2O + NADP + Corticosterone (rxn26988; gapfilling)
NADPH + O2 + H+ + Corticosterone => H2O + NADP + 18-Hydroxycorticosterone (rxn26989; gapfilling)
NADPH + O2 + H+ + 18-Hydroxycorticosterone => 2 H2O + NADP + Aldosterone (rxn26990; gapfilling)
Nicotine + Reduced-Flavoproteins <=> 5 H+ + (S)-1-(methylene-11C)-2-(3-pyridinyl)pyrrolidinium + Oxidized-Flavoproteins (rxn26993; gapfilling)
NADPH + O2 + Nicotine <=> H2O + NADP + nicotine N'-oxide (rxn26996; gapfilling)
S-Adenosyl-L-methionine + Nicotine <=> S-Adenosyl-homocysteine + N-methylnicotinium ion (rxn26997; gapfilling)
UDPglucuronate + Nicotine <=> UDP + H+ + nicotine-glucuronide (rxn26998; gapfilling)
UDP-N-acetylglucosamine + L-Malate <=> UDP + H+ + GlcNAc-Mal (rxn27003; gapfilling)
H2O + GlcNAc-Mal <=> Acetate + GlcN-Mal (rxn27004; gapfilling)
L-Cysteine + GlcN-Mal <=> H2O + BSH (rxn27005; gapfilling)
L-Malate + Menaquinones <=> Oxaloacetate + Menaquinols (rxn27006; gapfilling)
NADPH + O2 + H+ + 1-deoxypentalenate => H2O + NADP + pentalenate (rxn27008; gapfilling)
H2O + alpha-L-galactose-1-phosphate <=> Phosphate + beta-L-galactose (rxn27010; gapfilling)
2 NADPH + 2 H+ + VERY-LONG-CHAIN-FATTY-ACYL-COA <=> 2 NADP + CoA + Very-Long-Chain-Alcohols (rxn27019; gapfilling)
Fatty-Acyl-CoA + Very-Long-Chain-Alcohols <=> CoA + Wax-Esters (rxn27027; gapfilling)
NAD + Glycine + L-Cysteine => 3 H2O + L-Alanine + Nicotinamide + 2-carboxylate-4-methyl-5-beta-(ethyl adenosine 5-diphosphate) thiazole (rxn27029; gapfilling)
H2O + 2-carboxylate-4-methyl-5-beta-(ethyl adenosine 5-diphosphate) thiazole => CO2 + AMP + H+ + 4-Methyl-5--2-phosphoethyl-thiazole (rxn27030; conditional)
NADPH + O2 + H+ + L-Cysteine + 5-Methylthiopentanaldoxime => 2 H2O + NADP + S-5-methylthiopentylhydroximoyl-L-cysteine (rxn27036; gapfilling)
NADPH + O2 + H+ + L-Cysteine + 6-Methylthiohexanaldoxime => 2 H2O + NADP + S-6-methylthiohexylhydroximoyl-L-cysteine (rxn27037; gapfilling)
NADPH + O2 + H+ + L-Cysteine + 7-Methylthioheptanaldoxime => 2 H2O + NADP + S-7-methylthioheptylhydroximoyl-L-cysteine (rxn27038; gapfilling)
NADPH + O2 + H+ + L-Cysteine + 8-Methylthiooctanaldoxime => 2 H2O + NADP + S-8-methylthiooctylhydroximoyl-L-cysteine (rxn27039; gapfilling)
NADPH + O2 + H+ + L-Cysteine + 9-Methylthiononanaldoxime => 2 H2O + NADP + S-9-methylthiononylhydroximoyl-L-cysteine (rxn27040; gapfilling)
H2O + S-5-methylthiopentylhydroximoyl-L-cysteine => NH3 + Pyruvate + H+ + 5-methylthiopentylhydroximate (rxn27041; gapfilling)
H2O + S-6-methylthiohexylhydroximoyl-L-cysteine => NH3 + Pyruvate + H+ + 6-methylthiohexylhydroximate (rxn27042; gapfilling)
H2O + S-7-methylthioheptylhydroximoyl-L-cysteine => NH3 + Pyruvate + H+ + 7-methylthioheptylhydroximate (rxn27043; gapfilling)
H2O + S-8-methylthiooctylhydroximoyl-L-cysteine => NH3 + Pyruvate + H+ + 8-methylthiooctylhydroximate (rxn27044; gapfilling)
H2O + S-9-methylthiononylhydroximoyl-L-cysteine => NH3 + Pyruvate + H+ + 9-methylthiononylhydroximate (rxn27045; gapfilling)
5-methylthiopentylhydroximate + UDP-GLUCOSE => UDP + 4-Methylthiobutyl-desulfoglucosinolate (rxn27046; gapfilling)
6-methylthiohexylhydroximate + UDP-GLUCOSE => UDP + 5-methylthiopentyldesulfoglucosinolate (rxn27048; gapfilling)
7-methylthioheptylhydroximate + UDP-GLUCOSE => UDP + 6-methylthiohexyldesulfoglucosinolate (rxn27050; gapfilling)
8-methylthiooctylhydroximate + UDP-GLUCOSE => UDP + 7-methylthioheptyldesulfoglucosinolate (rxn27052; gapfilling)
9-methylthiononylhydroximate + UDP-GLUCOSE => UDP + 8-methylthiooctyldesulfoglucosinolate (rxn27054; gapfilling)
3-phosphoadenylylsulfate + 7-methylthioheptyldesulfoglucosinolate => Adenosine 3-5-bisphosphate + H+ + 7-Methylthioheptyl glucosinolate (rxn27058; conditional)
3-phosphoadenylylsulfate + 8-methylthiooctyldesulfoglucosinolate => Adenosine 3-5-bisphosphate + H+ + 8-Methylthiooctyl glucosinolate (rxn27059; conditional)
7-Methylthioheptyl glucosinolate <=> 7-methylsulfinylheptyl glucosinolate (rxn27063; gapfilling)
8-Methylthiooctyl glucosinolate <=> Glucohirsutin (rxn27064; gapfilling)
Glucoraphanin <=> 4-hydroxybutylglucosinolate (rxn27065; gapfilling)
O2 + Glucoraphanin <=> H+ + Gluconapin + methanesulfonate (rxn27066; gapfilling)
O2 + Gluconapin + Donor-H2 <=> H2O + Acceptor + 2-hydroxy-3-butenylglucosinolate (rxn27067; gapfilling)
indol-3-ylacetothiohydroxamate-O-sulfonate <=> Sulfate + indol-3-ylmethylisothiocyanate (rxn27074; gapfilling)
3-Indoleacetonitrile => indol-3-ylacetothiohydroxamate-O-sulfonate (rxn27075; gapfilling)
GSH + 4-methoxy-3-indolylmethylisothiocyanate <=> H+ + 4-methoxy-3-indolylmethylisothiocyanate-glutathione (rxn27085; gapfilling)
2 H2O + 4-methoxy-3-indolylmethylisothiocyanate-glutathione <=> L-Glutamate + Glycine + 2-thioxo1,3-thiazolidine-4-carboxylate + 4-methoxy-3-indolylmethylamine (rxn27086; gapfilling)
GSH + indol-3-ylmethylisothiocyanate <=> H+ + indol-3-ylmethylisothiocyanate-glutathione (rxn27087; gapfilling)
2 H2O + indol-3-ylmethylisothiocyanate-glutathione <=> L-Glutamate + Glycine + 3-aminomethylindole + 2-thioxo1,3-thiazolidine-4-carboxylate (rxn27088; gapfilling)
H2O + Methyl salicylate <=> H+ + Methanol + SALC (rxn27089; gapfilling)
O2 + S-2-Hydroxyacids1 <=> H2O2 + H+ + 2-Oxo-carboxylates (rxn27094; gapfilling)
H2O + Sarcosine + ETF-Oxidized <=> Glycine + Formaldehyde + ETF-Reduced (rxn27099; gapfilling)
O2 + Secondary-Alcohols <=> H2O2 + LONG-CHAIN-KETONE (rxn27102; gapfilling)
Selenocysteine + Donor-H2 <=> L-Alanine + H+ + Selenide + Acceptor (rxn27103; gapfilling)
ATP + L-Serine + SER-tRNAs <=> PPi + AMP + 2 H+ + Charged-SER-tRNAs (rxn27105; gapfilling)
Shikimate + Quinones <=> 3-Dehydroshikimate + Reduced-Quinones (rxn27111; gapfilling)
Sinapate + UDP-GLUCOSE => UDP + 1-O-Sinapoyl-beta-D-glucose (rxn27204; gapfilling)
H2O + D-glucitol 6-phosphate <=> Phosphate + Sorbitol (rxn27205; gapfilling)
L-Sorbose + Acceptor <=> 5-Dehydro-D-fructose + Donor-H2 (rxn27206; gapfilling)
2 Sulfate + 11 H+ + 8 e- <=> 5 H2O + H2S2O3 (rxn27207; gapfilling)
H2O + Spermidine + Acceptor <=> 4-Aminobutanal + 1,3-Propanediamine + Donor-H2 (rxn27209; gapfilling)
Sphingoid + ACYL-COA <=> CoA + H+ + Ceramides (rxn27212; gapfilling)
3-oxo-D5-steroids <=> 3-Oxo-Delta-4-Steroids (rxn27218; gapfilling)
H2O + Steryl-Esters <=> Fatty-Acids + Sterols (rxn27219; gapfilling)
Sterols + UDP-GLUCOSE <=> UDP + H+ + O-Glucosylsterols (rxn27220; gapfilling)
Cholesterol + ACYL-COA <=> CoA + Cholesterol-esters (rxn27222; gapfilling)
Succinate + Ubiquinones <=> Fumarate + Ubiquinols (rxn27229; gapfilling)
beta-D-Fructose 6-phosphate + UDP-GLUCOSE <=> UDP + H+ + 6-Phosphosucrose (rxn27254; gapfilling)
Phosphate + Sucrose => Glucose-1-phosphate + beta-D-Fructose (rxn27255; gapfilling)
UDP-GLUCOSE + beta-D-Fructose <=> UDP + H+ + Sucrose (rxn27256; gapfilling)
H2O + Sugar-Phosphate <=> Phosphate + Sugar (rxn27258; gapfilling)
3 H2O + 4 Fe+3 + S-Sulfanylglutathione <=> GSH + 5 H+ + Sulfite + 4 Fe+2 (rxn27261; gapfilling)
H2O + Sulfite + 2 Cytochromes-C-Oxidized => Sulfate + 3 H+ + 2 Cytochromes-C-Reduced (rxn27263; gapfilling)
3 H2O + H2S + 6 Oxidized-ferredoxins => 6 H+ + Sulfite + 6 Reduced-ferredoxins (rxn27266; gapfilling)
3 H2O + H2S + Acceptor <=> 6 H+ + Sulfite + Donor-H2 (rxn27267; gapfilling)
GSH + S <=> S-Sulfanylglutathione (rxn27268; gapfilling)
H2O + Taurine + Acceptor <=> NH3 + H+ + Sulfoacetaldehyde + Donor-H2 (rxn27274; gapfilling)
NADH + O2 + H+ + Toluate => H2O + NAD + 4-carboxybenzyl alcohol (rxn27277; gapfilling)
S-Adenosyl-L-methionine + Formate-acetyltransferase-glycine + Reduced-flavodoxins <=> L-Methionine + H+ + 5'-Deoxyadenosine + Flavodoxins-Semiquinones + Formate-acetyltrans-glycine-radical (rxn27281; gapfilling)
Teichoic-P-Gro + UDP-GLUCOSE <=> UDP + H+ + Teichoic-P-Gro-Glc (rxn27284; gapfilling)
Peptidoglycans + Teichoic-P-Gro-Glc <=> di-trans,poly-cis-Undecaprenyl phosphate + Teichoic-peptidoglycan (rxn27285; gapfilling)
1-deoxy-D-xylulose5-phosphate + Iminoglycine + Thiocarboxyadenylated-ThiS-Proteins <=> 2 H2O + H+ + 2-[(2R,5Z)-2-Carboxy-4-methylthiazol-5(2H)-ylidene]ethyl phosphate + Thi-S (rxn27289; gapfilling)
H2O + Saturated-Fatty-Acyl-CoA <=> CoA + H+ + CPD66-39 (rxn27290; gapfilling)
S-Adenosyl-L-methionine + Thiols <=> S-Adenosyl-homocysteine + H+ + Methyl-thioethers (rxn27315; gapfilling)
3-phosphoadenylylsulfate + Thiols <=> Adenosine 3-5-bisphosphate + H+ + S-Alkyl thiosulfate (rxn27316; gapfilling)
NADPH + H+ + Ox-Thioredoxin => NADP + Red-Thioredoxin (rxn27318; gapfilling)
2 H+ + 2 e- + Ox-Thioredoxin <=> Red-Thioredoxin (rxn27319; gapfilling)
2 H2S2O3 + 2 Cytochromes-C-Oxidized <=> 2 H+ + Tetrathionate + 2 Cytochromes-C-Reduced (rxn27320; gapfilling)
HCN + H2S2O3 <=> H+ + Sulfite + Thiocyanate (rxn27322; gapfilling)
ATP + L-Threonine + THR-tRNAs <=> PPi + AMP + 2 H+ + Charged-THR-tRNAs (rxn27324; gapfilling)
Phosphate + Thymidine <=> Thymine + DEOXY-RIBOSE-1P (rxn27328; gapfilling)
NAD + ACYL-COA <=> NADH + H+ + TRANS-D2-ENOYL-COA (rxn27338; gapfilling)
trans-L-3-Hydroxyproline => H2O + H+ + 1-Pyrroline-2-carboxylate (rxn27341; gapfilling)
NADP + Saturated-Fatty-Acyl-CoA <=> NADPH + H+ + TRANS-D2-ENOYL-COA (rxn27380; gapfilling)
H2O + TRHL => beta-D-Glucose + alpha-D-Glucose (rxn27381; gapfilling)
alpha-D-Glucose 6-phosphate + UDP-GLUCOSE <=> UDP + H+ + Trehalose 6-phosphate (rxn27383; gapfilling)
S-Adenosyl-L-methionine + tRNA-Holder <=> S-Adenosyl-homocysteine + tRNAs-Containing-N6-Methyladenine (rxn27387; gapfilling)
ATP + 2 CTP + tRNA-precursors <=> 3 PPi + tRNAs-with-CCA (rxn27388; gapfilling)
L-Cysteine + Activated-tRNA <=> L-Serine + tRNA-Containing-Thionucleotide (rxn27391; gapfilling)
ATP + L-Tryptophan + TRP-tRNAs <=> PPi + AMP + 2 H+ + Charged-TRP-tRNAs (rxn27394; gapfilling)
O2 + L-Tryptophan + TETRA-H-BIOPTERIN => 5-HTP + 4alpha-hydroxy-5,6,7,8-tetrahydrobiopterin (rxn27395; gapfilling)
H2O + L-Tryptophan + NAD-P-OR-NOP <=> NH3 + H+ + Indolepyruvate + NADH-P-OR-NOP (rxn27396; gapfilling)
Glycerate + NAD-P-OR-NOP <=> H+ + Tartronate semialdehyde + NADH-P-OR-NOP (rxn27397; gapfilling)
ATP + L-Tyrosine + TYR-tRNAs <=> PPi + AMP + H+ + Charged-TYR-tRNAs (rxn27399; gapfilling)
Cytochromes-B + Red-Ubiquinol-8-Oxidoreductases <=> Cytochromes-B-Reduced + Ox-Ubiquinone-8-Oxidoreductases (rxn27402; gapfilling)
ATP + Calmodulins + Ubiquitins <=> PPi + AMP + UBIQUITINN-CALMODULIN (rxn27403; gapfilling)
ATP + Protein-L-lysine + Ubiquitins <=> PPi + AMP + PROTEIN-N-UBIQUITYL-LYSINE (rxn27404; gapfilling)
UDP-L-ARABINOSE <=> UDP-xylose (rxn27405; gapfilling)
H+ + UDPgalacturonate => CO2 + UDP-L-ARABINOSE (rxn27407; gapfilling)
UDP-GLUCOSE => H2O + UDP-4-oxo-6-deoxy-D-glucose (rxn27408; gapfilling)
UDPglucuronate + Non-Glucur-Glucuronoside-Acceptors <=> UDP + Glucuronosylated-Glucuronoside-Acceptors (rxn27411; gapfilling)
UDP-GLUCOSE <=> UDP-galactose (rxn27412; gapfilling)
Undecaprenyl diphospho N-acetyl-glucosamine + UDP-N-acetyl-beta-D-mannosaminouronate <=> UDP + H+ + Undecaprenyl-diphospho-N-acetylglucosamine-N-acetylmannosaminuronate (rxn27413; gapfilling)
H2O + 2 NAD + UDP-N-acetyl-D-mannosamine <=> 2 NADH + 3 H+ + UDP-N-acetyl-beta-D-mannosaminouronate (rxn27414; gapfilling)
UDP + Red-Thioredoxin => H2O + dUDP + Ox-Thioredoxin (rxn27415; gapfilling)
H2O + UDP-sugar <=> H+ + UMP + Alpha-D-aldose-1-phosphates (rxn27416; gapfilling)
H2O + 2 NAD + UDP-GLUCOSE <=> 2 NADH + 3 H+ + UDPglucuronate (rxn27418; gapfilling)
O2 + RH + Reduced-Flavoproteins <=> H2O + Alcohols + Oxidized-Flavoproteins (rxn27421; gapfilling)
Phosphate + Deoxyuridine <=> Uracil + DEOXY-RIBOSE-1P (rxn27423; gapfilling)
H2O + Uracil + Acceptor <=> 2 H+ + Malonylurea + Donor-H2 (rxn27424; gapfilling)
H2O + Uridine <=> Uracil + RIBOSE (rxn27430; gapfilling)
UTP + Gln-B <=> PPi + URIDYLYL-PROTEIN-PII (rxn27431; gapfilling)
H2O + 2-Oxoglutarate + 5-Acetamidopentanoate <=> L-Glutamate + Acetate + 5-Oxopentanoate (rxn27437; gapfilling)
Chloroethylene + Donor-H2 <=> H+ + Cl- + Ethylene + Acceptor (rxn27439; gapfilling)
H2O + Wax-Esters <=> H+ + Long-Chain-Carboxylates + Long-chain-alcohols (rxn27444; gapfilling)
D-Xylose <=> D-Lyxulose (rxn27445; gapfilling)
D-xylonate => H2O + 2-Dehydro-3-deoxy-D-pentonate (rxn27446; gapfilling)
NADP + 2 S-Adenosyl-homocysteine + 2 METHIONINE-SYNTHASE-METHYLCOBALAMIN <=> NADPH + 2 S-Adenosyl-L-methionine + 2 METHIONINE-SYNTHASE-COBALAMIN + Methionine-synthase-cob-I-alamins (rxn27474; gapfilling)
H2O + 2 H+ + Isopentenyldiphosphate + NAD-P-OR-NOP <=> NADH-P-OR-NOP + (E)-4-hydroxy-3-methylbut 2-en-1-yl diphosphate (rxn27475; gapfilling)
H2O + NAD(P) + IPP <=> (E)-4-hydroxy-3-methylbut 2-en-1-yl diphosphate + NAD(P)H (rxn27478; gapfilling)
Sulfite + Ox-Thioredoxin + PAP => 3-phosphoadenylylsulfate + 3 H+ + Red-Thioredoxin (rxn27490; gapfilling)
S-Adenosyl-L-methionine + Reduced-flavodoxins + PYRUVFORMLY-INACTIVE-CPLX <=> L-Methionine + 5'-Deoxyadenosine + Oxidized-flavodoxins + PYRUVFORMLY-CPLX (rxn27492; gapfilling)
H2O + 2,4-Diaminopentanoate + NAD(P) <=> NH3 + H+ + 2-amino-4-ketopentanoate + NAD(P)H (rxn27496; gapfilling)
FADH2 + tiglyl-CoA => FAD + 4 H+ + 2-Methylbutyryl-CoA (rxn27498; gapfilling)
2-Methylbutyryl-CoA + Acceptor <=> Donor-H2 + tiglyl-CoA (rxn27499; gapfilling)
Propionyl-CoA + 3-alpha,7-alpha,12-alpha-trihydroxy-5-beta-cholanoyl-CoA <=> CoA + 3alpha,7alpha,12alpha-Trihydroxy-5beta-24-oxocholestanoyl-CoA (rxn27505; gapfilling)
Malonyl-acyl-carrierprotein- + Palmitoleoyl-ACPs + (Z)-hexadec-11-enoyl-ACP <=> CO2 + ACP + 3-oxo-cis-vaccenoyl-ACPs + (Z)-3-oxooctadec-13-enoyl-ACP (rxn27506; gapfilling)
Octanoyl-ACP + General-Protein-Substrates + OCTANOYL-ACP <=> ACP + Protein-N-6-octanoyl-lysines (rxn27507; gapfilling)
ACYL-COA + a-long-chain-alcohol <=> CoA + Long-Chain-Esters (rxn27508; gapfilling)
Protein + UDP-GLUCOSE <=> UDP + CPD-8540 (rxn27511; gapfilling)
General-Protein-Substrates + UDP-GLUCOSE <=> UDP + CPD-8540 (rxn27512; gapfilling)
GDP-mannose + Lipid-linked-mannosyl-oligos <=> Lipid-linked-13-mannosyl-mannose-oligos (rxn27513; gapfilling)
GUANOSINE_DIPHOSPHATE_FUCOSE + GnGn-GP <=> GDP + 2 H+ + N(4)-{N-acetyl-beta-D-glucosaminyl-(1,2)-alpha-D-mannosyl-(1,3)-[N-acetyl-beta-D-glucosaminyl-(1,2)-alpha-D-mannosyl-(1,6)]-beta-D-mannosyl-(1,4)-N-acetyl-beta-D-glucosaminyl-(1,4)-[alpha-L-fucosyl-(1,3)]-N-acetyl-beta-D-glucosaminyl}asparagine (rxn27514; gapfilling)
NAD + 2 Diphthamide => Nicotinamide + 2 EF-2 N-(ADP-D-ribosyl)diphthamide (rxn27518; gapfilling)
2 S-Adenosyl-L-methionine + 3 S + Protein-6-N-octanoyl-lysine <=> 2 L-Methionine + 2 5'-Deoxyadenosine + Protein-6-N-lipoyl-lysine (rxn27532; gapfilling)
Malonyl-acyl-carrierprotein- + Acetyl-ACP <=> CO2 + Acetoacetyl-ACP + All-ACPs (rxn27545; gapfilling)
Malonyl-acyl-carrierprotein- + Acyl-[acyl-carrier protein] + Saturated-Fatty-Acyl-ACPs <=> CO2 + ACP + 3-Oxoacyl-[acyl-carrier protein] (rxn27546; gapfilling)
MALTOOLIGOSYLTREHALOSE <=> TRHL + CPD-1790 (rxn27554; gapfilling)
CoA + CO + Methylated-corrinoid-Fe-S-Proteins <=> Acetyl-CoA + Co-E-Clth (rxn27672; gapfilling)
FAD + ACYL-COA + Saturated-Fatty-Acyl-CoA <=> FADH2 + D2-ENOYL-COA (rxn27676; gapfilling)
ATP + CoA + Fatty-Acids <=> PPi + AMP + ACYL-COA + Saturated-Fatty-Acyl-CoA (rxn27677; gapfilling)
NAD + Alcohols <=> NADH + H+ + Aldehydes-Or-Ketones (rxn27699; gapfilling)
H2O + NAD(P) + an_aldehyde <=> NAD(P)H + an_acid (rxn27701; gapfilling)
ARCA-MONOMER + PHOSPHO-ARCB717 <=> ARCB-MONOMER + PHOSPHO-ARCA (rxn27705; gapfilling)
ARCA-MONOMER + PHOSPHO-ARCB-HIS <=> ARCB-MONOMER + PHOSPHO-ARCA (rxn27711; gapfilling)
ATP + ARCB-MONOMER <=> ADP + PHOSPHO-ARCB-HIS (rxn27712; gapfilling)
PHOSPHO-ARCB-ASP <=> PHOSPHO-ARCB717 (rxn27713; gapfilling)
PHOSPHO-ARCB-HIS <=> PHOSPHO-ARCB-ASP (rxn27714; gapfilling)
H2O + O2 + L-Arginine => NH3 + H2O2 + 2-Oxo-5-guanidinopentanoate (rxn27715; gapfilling)
ATOC-MONOMER + PHOSPHO-ATOS <=> ATOS-MONOMER + PHOSPHO-ATOC (rxn27726; gapfilling)
BAER-MONOMER + PHOSPHO-BAES <=> BAES-MONOMER + PHOSPHO-BAER (rxn27729; gapfilling)
ATP + BAES-MONOMER <=> ADP + PHOSPHO-BAES (rxn27730; gapfilling)
ATP + BARA-MONOMER <=> ADP + MONOMER0-4210 (rxn27731; gapfilling)
OMPR-MONOMER + PHOSPHO-BARA-HIS <=> BARA-MONOMER + PHOSPHO-OMPR (rxn27732; gapfilling)
BASR-MONOMER + PHOSPHO-BASS <=> BASS-MONOMER + PHOSPHO-BASR (rxn27733; gapfilling)
ATP + BASS-MONOMER <=> ADP + PHOSPHO-BASS (rxn27734; gapfilling)
NADH + H+ + Acetoacetyl-CoA <=> NAD + (R)-3-Hydroxybutanoyl-CoA (rxn27735; conditional)
  requires: 3-hydroxyacyl-CoA dehydrogenase (EC 1.1.1.35)
ATP + CO2 + BCCP-dimers <=> ADP + Phosphate + Carboxybiotin-BCCP (rxn27736; gapfilling)
PPi + CDP-1-18:1(9Z)-2-16:0-glycerol => CTP + H+ + 1-(9Z-octadecenoyl)-2-hexadecanoyl-sn-glycero-3-phosphate (rxn27745; gapfilling)
PPi + CDP-1,2-dioctadecenoylglycerol => CTP + H+ + 1,2-(9Z-octadecenoyl)-sn-glycero-3-phosphate (rxn27746; gapfilling)
PHOSPHO-CHEB <=> Phosphate + CHEB-MONOMER (rxn27754; gapfilling)
S-Adenosyl-L-methionine + TAP-GLU <=> S-Adenosyl-homocysteine + TAP-GLUME (rxn27759; gapfilling)
S-Adenosyl-L-methionine + TAR-GLU <=> S-Adenosyl-homocysteine + TAR-GLUME (rxn27760; gapfilling)
S-Adenosyl-L-methionine + TRG-GLU <=> S-Adenosyl-homocysteine + TRG-GLUME (rxn27761; gapfilling)
S-Adenosyl-L-methionine + TSR-GLU <=> S-Adenosyl-homocysteine + TSR-GLUME (rxn27762; gapfilling)
H2O + PHOSPHO-CHEY <=> Phosphate + CHEY-MONOMER (rxn27763; gapfilling)
ATP + CPXA-MONOMER <=> ADP + PHOSPHO-CPXA (rxn27767; gapfilling)
CPXR-MONOMER + PHOSPHO-CPXA <=> CPLX0-7748 + CPXA-MONOMER (rxn27768; gapfilling)
CREB-MONOMER + PHOSPHO-CREC <=> CREC-MONOMER + PHOSPHO-CREB (rxn27769; gapfilling)
ATP + CREC-MONOMER <=> ADP + PHOSPHO-CREC (rxn27770; gapfilling)
ATP + DCUS-MONOMER <=> ADP + PHOSPHO-DCUS-MONOMER (rxn27782; gapfilling)
FeS-Proteins-Reduced + Ox-Demethylmenaquinone-Oxidoreductases <=> FeS-Proteins + Red-Demethylmenaquinol-Oxidoreductases (rxn27830; gapfilling)
Cytochromes-B + Red-Demethylmenaquinol-Oxidoreductases <=> Cytochromes-B-Reduced + Ox-Demethylmenaquinone-Oxidoreductases (rxn27831; gapfilling)
S-Adenosyl-L-methionine + DNA <=> S-Adenosyl-homocysteine + 5-Methylcytosine-DNA (rxn27832; gapfilling)
ATP + ENVZ-MONOMER <=> ADP + PHOSPHO-ENVZ (rxn27848; gapfilling)
H2O + Epoxide <=> glycols + Glycols (rxn27849; gapfilling)
EVGA-MONOMER + PHOSPHO-EVGS <=> EVGS-MONOMER + PHOSPHO-EVGA (rxn27850; gapfilling)
FeS-Proteins-Reduced + Ox-Ubiquinone-8-Oxidoreductases <=> FeS-Proteins + Red-Ubiquinol-8-Oxidoreductases (rxn27854; gapfilling)
H2O + L-Glutamate + NAD(P) <=> NH3 + 2-Oxoglutarate + NAD(P)H (rxn27885; gapfilling)
Glutaryl-CoA + Acceptor <=> CO2 + Crotonyl-CoA + Donor-H2 (rxn27890; gapfilling)
Glycerol-3-phosphate + Acceptor <=> Glycerone-phosphate + Donor-H2 (rxn27905; gapfilling)
HYDG-MONOMER + PHOSPHO-HYDH <=> HYDH-MONOMER + PHOSPHO-HYDG (rxn27934; gapfilling)
ATP + HYDH-MONOMER <=> ADP + PHOSPHO-HYDH (rxn27935; gapfilling)
NAD + D-isocitrate => NADH + CO2 + 2-Oxoglutarate + 3 H+ (rxn27954; gapfilling)
ATP + KDPD-MONOMER <=> ADP + PHOSPHO-KDPD (rxn27958; gapfilling)
H2O + O2 + Amino-Acids-20 <=> NH3 + H2O2 + 2-Oxo-Acids (rxn27961; gapfilling)
O2 + Lathosterol => H2O2 + Provitamin D3 (rxn27971; gapfilling)
L-Malate + Acceptor <=> Oxaloacetate + Donor-H2 (rxn27977; gapfilling)
Phosphate + Maltotetraose <=> Glucose-1-phosphate + CPD-1790 (rxn27981; gapfilling)
H2O + TAP-GLUME <=> Methanol + TAP-GLU (rxn27988; gapfilling)
H2O + TAR-GLUME <=> Methanol + TAR-GLU (rxn27989; gapfilling)
H2O + TRG-GLUME <=> Methanol + TRG-GLU (rxn27990; gapfilling)
H2O + TSR-GLUME <=> Methanol + TSR-GLU (rxn27991; gapfilling)
FeS-Proteins-Reduced + Ox-Menaquinone-8-Oxidoreductases <=> FeS-Proteins + Red-Menaquinol-8-Oxidoreductases (rxn27992; gapfilling)
5-Methyltetrahydrofolate + Oxidized-ferredoxins => 2 H+ + 5-10-Methylenetetrahydrofolate + Reduced-ferredoxins (rxn28000; gapfilling)
NARL-MONOMER + PHOSPHO-NARQ <=> NARQ-MONOMER + PHOSPHO-NARL (rxn28026; gapfilling)
NARL-MONOMER + PHOSPHO-NARX <=> NARX-MONOMER + PHOSPHO-NARL (rxn28027; gapfilling)
NARP-MONOMER + PHOSPHO-NARQ <=> NARQ-MONOMER + PHOSPHO-NARP (rxn28028; gapfilling)
NARP-MONOMER + PHOSPHO-NARX <=> NARX-MONOMER + PHOSPHO-NARP (rxn28029; gapfilling)
ATP + NARQ-MONOMER <=> ADP + PHOSPHO-NARQ (rxn28030; gapfilling)
ATP + NARX-MONOMER <=> ADP + PHOSPHO-NARX (rxn28031; gapfilling)
H2O + NO + Cytochromes-C <=> 2 H+ + Nitrite + Cytochromes-C-Reduced (rxn28032; gapfilling)
H2O + N2 + Acceptor <=> Nitrous oxide + Donor-H2 (rxn28033; gapfilling)
H2O + PROTEIN-NRIP <=> Phosphate + GLNG-CPLX (rxn28038; gapfilling)
ATP + PROTEIN-NRII <=> ADP + PROTEIN-NRIIP (rxn28039; gapfilling)
GLNG-CPLX + PROTEIN-NRIIP <=> PROTEIN-NRII + PROTEIN-NRIP (rxn28040; gapfilling)
PYRUVFORMLY-CPLX <=> PYRUVFORMLY-INACTIVE-CPLX (rxn28058; gapfilling)
PHOB-MONOMER + PHOSPHO-CREC <=> CREC-CPLX + PHOSPHO-PHOB (rxn28062; gapfilling)
PHOB-MONOMER + PHOSPHO-PHOR <=> PHOR-MONOMER + PHOSPHO-PHOB (rxn28063; gapfilling)
PHOP-MONOMER + PHOSPHO-PHOQ <=> PHOQ-MONOMER + PHOSPHO-PHOP (rxn28064; gapfilling)
ATP + PHOQ-MONOMER <=> ADP + PHOSPHO-PHOQ (rxn28065; gapfilling)
ATP + PHOR-MONOMER <=> ADP + PHOSPHO-PHOR (rxn28066; gapfilling)
Glycerol-3-phosphate + CDP-1-18:1(9Z)-2-16:0-glycerol => CMP + H+ + phosphatidylglycerophosphate (1-18:1(9Z), 2-16:1) (rxn28070; gapfilling)
H2O + Lecithin <=> Carboxylates + 1-Acylglycero-Phosphocholines (rxn28077; gapfilling)
2-Oxo-Acids <=> CO2 + Aldehydes (rxn28117; gapfilling)
H2O + Pyruvate + Ubiquinone-8 => CO2 + Acetate + ubiquinol(8) (rxn28122; gapfilling)
ACYL-COA + PD01520 <=> MONOMER-51 (rxn28125; gapfilling)
D-fructose-1-phosphate + PC00061 <=> CPLX-127 (rxn28126; gapfilling)
beta-D-Fructose 1,6-bisphosphate + PC00061 <=> CPLX-128 (rxn28127; gapfilling)
beta D-Galactose + PD03028 <=> MONOMER-52 (rxn28128; gapfilling)
beta D-Galactose + PD00261 <=> MONOMER-53 (rxn28129; gapfilling)
Glycerol-3-phosphate + PD03576 <=> MONOMER-54 (rxn28130; gapfilling)
GLCN + PD03585 <=> MONOMER-55 (rxn28131; gapfilling)
RIBOSE + PD03867 <=> MONOMER-60 (rxn28132; gapfilling)
4-methylthio 2-oxobutyrate + Amino-Acids-20 <=> L-Methionine + Keto-Acid (rxn28133; gapfilling)
ATP + Amylotriose + PD00237 <=> MONOMER0-158 (rxn28134; gapfilling)
allolactose + PD00763 <=> MONOMER0-159 (rxn28135; gapfilling)
L-Phenylalanine + PD00413 <=> MONOMER0-163 (rxn28136; gapfilling)
Butyryl-CoA + Acceptor <=> Crotonyl-CoA + Donor-H2 (rxn28137; gapfilling)
PPi + AMP + capryloyl-CoA => ATP + CoA + 4 H+ + octanoate (rxn28138; gapfilling)
ATP + RCSC-MONOMER <=> ADP + PHOSPHO-RCSC (rxn28140; gapfilling)
PHOSPHO-RSTB + RSTA-MONOMER <=> PHOSPHO-RSTA + RSTB-MONOMER (rxn28148; gapfilling)
ATP + RSTB-MONOMER <=> ADP + PHOSPHO-RSTB (rxn28149; gapfilling)
H+ + Fatty-Aldehydes + NADH-P-OR-NOP <=> NAD-P-OR-NOP + Primary-Alcohols (rxn28151; gapfilling)
ATP + Ubiquitins <=> PPi + AMP (rxn28162; gapfilling)
ATP + CoA + Fatty-Acids <=> PPi + AMP + Saturated-Fatty-Acyl-CoA (rxn28170; gapfilling)
Selenide <=> Selenocysteine (rxn28171; gapfilling)
Selenide <=> Selenomethionine (rxn28172; gapfilling)
3 H+ + neryl diphosphate => PPi + neryl cation (rxn28180; gapfilling)
neryl cation <=> H2 + alpha-terpinyl cation (rxn28181; gapfilling)
PPi + 2 H+ + neryl diphosphate => Isopentenyldiphosphate + DMAPP + H2 (rxn28184; gapfilling)
L-Cysteine + Carboxyadenylated-MPT-synthases <=> AMP + L-Alanine + Thiocarboxylated-MPT-synthases (rxn28193; gapfilling)
Nitrite + 6 Reduced-ferredoxins => H2O + NH3 + 6 Oxidized-ferredoxins (rxn28196; gapfilling)
NADPH + H+ + 5alpha-cholesta-7,24-dien-3-one <=> NADP + 5alpha-Cholesta-7,24-dien-3beta-ol (rxn28205; gapfilling)
2 H+ + Nitrite + 2 e- <=> H2O + Nitrate (rxn28219; gapfilling)
CoA + CO2 + 3-oxo-docosapentaenoyl-CoA => H+ + Malonyl-CoA + eicosapentaenoyl CoA (rxn28223; gapfilling)
H+ + NADH-P-OR-NOP + 3-oxo-docosapentaenoyl-CoA <=> NAD-P-OR-NOP + 3-hydroxy-docosapentaenoyl-CoA (rxn28224; gapfilling)
3-hydroxy-docosapentaenoyl-CoA => H2O + docosapentaenoyl-2-enoyl-CoA (rxn28227; gapfilling)
docosapentaenoyl-CoA => 2 H+ + docosapentaenoyl-2-enoyl-CoA (rxn28228; gapfilling)
H2O + docosapentaenoyl-CoA => CoA + H+ + Docosapentaenoic acid (rxn28229; gapfilling)
Glycerol-3-phosphate + Palmitoyl-CoA => CoA + 1-Palmitoylglycerol 3-phosphate (rxn28237; conditional)
  requires: Glycerol-3-phosphate acyltransferase (EC 2.3.1.15)
Glycerol-3-phosphate + indol => 2 H+ + Indoleglycerol phosphate (rxn28251; gapfilling)
H2O + Lecithin <=> Linolenate + 1-Acylglycero-Phosphocholines (rxn28257; gapfilling)
Phosphate + Long-linear-glucans <=> Glucose-1-phosphate (rxn28262; gapfilling)
L-Methionine + 2-Oxo-Acids <=> 4-methylthio 2-oxobutyrate + Amino-Acids-20 (rxn28265; gapfilling)
L-Malate => Oxaloacetate + 2 H+ (rxn28275; gapfilling)
Glutaryl-CoA => CO2 + H+ + Crotonyl-CoA (rxn28276; gapfilling)
6-alpha-D--1-4-alpha-D-Glucano--Glucan <=> CPD-1790 (rxn28284; gapfilling)
7,2'-dihydroxy-4'-methoxy-isoflavanol carbocation intermediate 2 => 2 H+ + 7,2'-dihydroxy-4'-methoxy-isoflavanol carbocation intermediate 1 (rxn28289; gapfilling)
7,2'-dihydroxy-4'-methoxy-isoflavanol carbocation intermediate 2 => H2O + 3 H+ + (-)-Medicarpin (rxn28290; gapfilling)
7,2'-dihydroxy-4'-methoxy-isoflavanol-quinonemethide-intermediate-1 <=> 7,2'-dihydroxy-4'-methoxy-isoflavanol-quinonemethide-intermediate-2 (rxn28292; gapfilling)
7,2'-dihydroxy-4'-methoxy-isoflavanol-quinonemethide-intermediate-2 => H2O + H+ + (-)-Medicarpin (rxn28293; gapfilling)
DMAPP + Some-tRNA <=> PPi + Prenyl-tRNAs (rxn28296; gapfilling)
APS + G7071-MONOMER <=> MONOMER-2720 (rxn28304; gapfilling)
GDP-mannose + CPD-5163 => GDP + H+ + CPD-5164 (rxn28312; gapfilling)
Dethiobiotin + Sulfurated-Sulfur-Acceptors <=> H+ + 9-mercaptodesthiobiotin + Unsulfurated-Sulfur-Acceptors (rxn28314; gapfilling)
9-mercaptodesthiobiotin => 2 H+ + BIOT (rxn28316; gapfilling)
2 H2O + 1-Pyrroline-5-carboxylate + NAD-P-OR-NOP <=> L-Glutamate + H+ + NADH-P-OR-NOP (rxn28336; gapfilling)
Malonyl-CoA + Fatty-Acyl-CoA <=> CoA + CO2 + 3-KETOACYL-COA (rxn28354; gapfilling)
NADPH + TRANS-D2-ENOYL-COA <=> NADP + Fatty-Acyl-CoA (rxn28358; gapfilling)
CO2 + 2-Oxoglutarate + NAD(P)H <=> NAD(P) + D-isocitrate (rxn28359; gapfilling)
Nicotine => Niacin + 1-Methylpyrrolinium (rxn28399; gapfilling)
Farnesyldiphosphate => PPi + CPD-8743 (rxn28402; gapfilling)

These steps belong to the pathway Other reactions. (part 29 of 37)